Relations of Homo sapiens GYG2 in Recon X, through Pathway Commons
Pathway Commons derived these pairs by rule from the database's reactions. Any PMIDs belong to those reactions, and may not test the pair.

GYG2 catalyses a step that follows the step catalysed by DHCR24 [PMID 7050120, 8602861, 9857012, 15238248]; GALE [PMID 8602861, 8831078, 9346895, 9691087, 9857012, 9973283 and 10 more]; GYG1 [PMID 8602861, 9857012, 15238248]; GYS1 [PMID 8602861, 9857012, 15238248]; GYS2 [PMID 8602861, 9857012, 15238248]; PYGB [PMID 3346228, 8602861, 9857012, 15238248]; PYGL [PMID 3346228, 8602861, 9857012, 15238248]; PYGM [PMID 3346228, 8602861, 9857012, 15238248]; SLC35A3 [PMID 1730575, 3093474, 8602861, 9857012, 10393322, 15082721 and 3 more]; SLC35B4 [PMID 1730575, 3093474, 8602861, 9857012, 10393322, 15082721 and 3 more]; SLC35D2 [PMID 1730575, 3093474, 8602861, 9857012, 10393322, 15082721 and 3 more]; UGP2 [PMID 5348606, 5427280, 8602861, 8631325, 8831078, 9119383 and 10 more].
GYG2 catalyses a step that precedes the step catalysed by CMPK1 [PMID 8602861, 9857012, 10462544, 11912132, 15238248]; GYG1 [PMID 8602861, 9857012, 15238248]; GYS1 [PMID 8602861, 9857012, 15238248]; GYS2 [PMID 8602861, 9857012, 15238248]; HACD1 [PMID 8602861, 8661012, 9857012, 10395894, 10721716, 15238248 and 1 more]; HACD2 [PMID 8602861, 8661012, 9857012, 10395894, 10721716, 15238248 and 1 more]; NME1 [PMID 8602861, 9857012, 15238248]; NME2 [PMID 8602861, 9857012, 15238248]; NME3 [PMID 8602861, 9857012, 15238248]; NME6 [PMID 8602861, 9857012, 15238248]; RRM1 [PMID 8602861, 9857012, 14729598, 15238248]; RRM2 [PMID 8602861, 9857012, 14729598, 15238248]; SI [PMID 8602861, 9857012, 11945275, 15238248].
GYG2 controls consumption of UDP-D-glucose(2-) [PMID 8602861, 9857012, 15238248].
GYG2 controls production of UDP(3-) [PMID 8602861, 9857012, 15238248].
GYG2 is in a complex with GYS1; GYS2.